MNXR133280: glutamate--cysteine ligase

Reaction: L-threonine + ATP + L-glutamate = H(+) + ADP + L-gamma-Glu-L-Thr(1-) + phosphate
Mass and charge balanced.
Compounds:
- L-threonine (MNXM142; chebi:57926), C4H9NO3, charge 0, SMILES C[C@@H](O)[C@H]([NH3+])C(=O)[O-]
- ATP (MNXM3; chebi:30616), C10H12N5O13P3, charge -4, SMILES NC1=NC=NC2=C1N=CN2[C@@H]1O[C@H](COP(=O)([O-])OP(=O)([O-])OP(=O)([O-])[O-])[C@@H](O)[C@H]1O
- L-glutamate (MNXM741173; chebi:29985), C5H8NO4, charge -1, SMILES [NH3+][C@@H](CCC(=O)[O-])C(=O)[O-]
- H(+) (MNXM1; mnx:PROTON), H, charge 1, SMILES [H+]
- ADP (MNXM40333; chebi:456216), C10H12N5O10P2, charge -3, SMILES NC1=NC=NC2=C1N=CN2[C@@H]1O[C@H](COP(=O)([O-])OP(=O)([O-])[O-])[C@@H](O)[C@H]1O
- L-gamma-Glu-L-Thr(1-) (MNXM729741; chebi:133717), C9H15N2O6, charge -1, SMILES C[C@@H](O)[C@H](NC(=O)CC[C@H]([NH3+])C(=O)[O-])C(=O)[O-]
- phosphate (MNXM9; chebi:43474), HO4P, charge -2, SMILES [H]OP(=O)([O-])[O-]
EC numbers: 6.3.2.2 (glutamate--cysteine ligase)

The same reaction in each source database:
- SABIO-RK 7206: ATP + L-Glutamate + L-Threonine = ADP + Phosphate + L-gamma-Glutamyl-L-threonine
